Compound: Indium phosphide
KEGG compound C19179

## Properties
Formula: InP
Exact mass: 145.8776
Mol weight: 145.7918

## Cross-references
CAS: 22398-80-7
PubChem: 124489851
ChEBI: 82281
